Causal activity model. Organism: Mus musculus.

1. activity of Cfh [functional complementation: PMID 19828624]
   is causally upstream of or within step 2 (cartilage development) [functional complementation: PMID 19828624]

2. cartilage development
   input: Cr2 [PMID 19828624]

3. activity of Cfh [functional complementation: PMID 19828624]
   is causally upstream of or within step 4 (inflammatory response) [functional complementation: PMID 19828624]

4. inflammatory response
   input: Cr2 [PMID 19828624]

5. activity of Cfh [functional complementation: PMID 19828624]
   is causally upstream of or within, negative effect (-) step 6 (complement activation, alternative pathway) [functional complementation: PMID 19828624] (Alternative pathway)

6. complement activation, alternative pathway
   input: Cr2 [PMID 19828624]

7. activity of Cfh [functional complementation: PMID 19828624]
   is causally upstream of or within step 8 (cellular response to lipopolysaccharide) [functional complementation: PMID 19828624]

8. cellular response to lipopolysaccharide
   input: Cr2 [PMID 19828624]

9. activity of Cfh [functional complementation: PMID 19828624]
   is causally upstream of or within step 10 (immunoglobulin mediated immune response) [functional complementation: PMID 19828624]

10. immunoglobulin mediated immune response
   input: Cr2 [PMID 19828624]

11. activity of Cr2 [functional complementation: PMID 19828624]
   is causally upstream of or within step 12 (cartilage development) [functional complementation: PMID 19828624]

12. cartilage development
   input: Cfh [PMID 19828624]

13. activity of Cr2 [functional complementation: PMID 19828624]
   is causally upstream of or within step 14 (inflammatory response) [functional complementation: PMID 19828624]

14. inflammatory response
   input: Cfh [PMID 19828624]

15. activity of Cr2 [functional complementation: PMID 19828624]
   is causally upstream of or within step 16 (cellular response to lipopolysaccharide) [functional complementation: PMID 19828624]

16. cellular response to lipopolysaccharide
   input: Cfh [PMID 19828624]

17. activity of Cr2 [functional complementation: PMID 19828624]
   is causally upstream of or within, negative effect (-) step 18 (complement activation, alternative pathway) [functional complementation: PMID 19828624]

18. complement activation, alternative pathway
   input: Cfh [PMID 19828624]

19. activity of Cr2 [functional complementation: PMID 19828624]
   is causally upstream of or within step 20 (immunoglobulin mediated immune response) [functional complementation: PMID 19828624]

20. immunoglobulin mediated immune response
   input: Cfh [PMID 19828624]

21. activity of Cfh [functional complementation: PMID 19828624]
   is causally upstream of or within step 22 (bone development) [functional complementation: PMID 19828624]

22. bone development
   input: Cr2 [PMID 19828624]

23. activity of Cr2 [functional complementation: PMID 19828624]
   is causally upstream of or within step 24 (bone development) [functional complementation: PMID 19828624]

24. bone development
   input: Cfh [PMID 19828624]

Gene products: Cfh, Cr2

Model: Cfh PMID:19828624